Organism: Thermoplasma acidophilum (strain ATCC 25905 / DSM 1728 / JCM 9062 / NBRC 15155 / AMRC-C165)

Sub-pathway: S-adenosylmethioninamine from S-adenosyl-L-methionine
Step 1 of 1: S-adenosylmethionine decarboxylase proenzyme, gene speH (Ta1196), UniProt Q9HIY0, EC 4.1.1.50
  S-adenosyl-L-methionine + H(+) = S-adenosyl 3-(methylsulfanyl)propylamine + CO2 [RHEA:15981]
  Cofactors: pyruvate
  Function: Catalyzes the decarboxylation of S-adenosylmethionine to S-adenosylmethioninamine (dcAdoMet), the propylamine donor required for the synthesis of the polyamines spermine and spermidine from the diamine putrescine.
  Evidence for the pathway: by sequence model

Pathway: S-adenosylmethioninamine biosynthesis (amine and polyamine biosynthesis) in Thermoplasma acidophilum (strain ATCC 25905 / DSM 1728 / JCM 9062 / NBRC 15155 / AMRC-C165).
